Text mining of the figure suggests these Homo sapiens genes: INPP5E, ATP8A2, WDTC1, PLP1, PMVK, OFCC1

Caption: (A) The natural mevalonate pathway bifurcated into the classical (dotted box) and alternate (solid box) variants. (B) Isoprenol pathway engineered for facile synthesis of the isoprenoid precursors IPP and DMAPP. Abbreviations: PMD=phosphomevalonate decarboxylase, IPK=isopentenyl phosphate kinase, PMK=phosphomevalonate kinase, DPMD=diphoshomevalonate decarboxylase, CK=choline kinase from S. cerevisiae, ThiM=hydroxyethylthiazole kinase from E. coli, PhoN=acid phosphatase from S. flexneri.
Paper: Novel Homologs of Isopentenyl Phosphate Kinase Reveal Class‐Wide Substrate Flexibility. Vikas Kumar, et al. ChemCatChem. 2021 Sep 7;13(17):3781-3788. PMC8500459, S1
Pathway figure: Novel Homologs of Isopentenyl Phosphate Kinase Reveal Class‐Wide Substrate Flexibility
